Kinetic measurements of one enzymatic reaction
Enterococcus faecalis: Acyltransferases (EC 2.3.1), aacA-aphD (P0A0C2). Source: Prodigious substrate specificity of AAC(6')-APH(2''), an aminoglycoside antibiotic resistance determinant in enterococci and staphylococci (PMID 10021417).
  forward direction; rate law Michaelis-Menten; recombinant; pH 7; concentration(Acetyl-CoA) 0.0001 M, concentration(unknown compound) 0.0008 mg/ml, kcat 0.3 ± 0.01 s^-1, kcat/Km(Gentamicin B) 2.73e+05 M^-1 s^-1, Km(Gentamicin B) 1.1e-06 ± 2e-07 M

Reaction: Acetyl-CoA + Gentamicin B <-> Coenzyme A + N6'-Acetylgentamicin B (SABIO-RK)
MetaNetX Reaction: MNXR130331